TOM5 (SGD:S000006433)
GO-CAM causal activity model. Organism: Saccharomyces cerevisiae S288C.

Annotated activities:
- TOM5 acts in protein localization to mitochondrion [mutant phenotype: PMID 9217162]
Other statements:
- TOM5 (contributes to transmembrane protein transporter activity) [mutant phenotype: PMID 9217162]
- TOM5 (located in mitochondrial outer membrane) [direct assay: PMID 9217162]
- TOM5 (located in mitochondrial outer membrane) [high throughput direct assay: PMID 16407407]
- TOM5 (located in mitochondrion) [high throughput direct assay: PMID 16823961]
- TOM5 (located in mitochondrion) [high throughput direct assay: PMID 24769239]
- TOM5 (part of mitochondrial outer membrane translocase complex) [direct assay: PMID 9217162]